Reaction: H+ + NADPH + O2 + 5-Epiaristolochene <-> H2O + NADP+ + 1-beta-Hydroxy-5-epiaristolochene (SABIO-RK)

Nicotiana tabacum: 5-epiaristolochene 1,3-dihydroxylase (EC 1.14.14.149), CYP71D20 (Q94FM7). Source: Kinetic and Molecular Analysis of 5-Epiaristolochene 1,3-Dihydroxylase, a Cytochrome P450 Enzyme Catalyzing Successive Hydroxylations of Sesquiterpenes (PMID 15522862).
  - 5-Epiaristolochene + NADPH + O2 + H+ => NADP+ + 1-beta-Hydroxy-5-epiaristolochene + H2O
  - H+ + NADPH + 5-Epiaristolochene + O2 => H2O + 1-beta-Hydroxy-5-epiaristolochene + NADP+
  - O2 + 5-Epiaristolochene + NADPH + H+ => H2O + 1-beta-Hydroxy-5-epiaristolochene + NADP+
  values for wildtype, pH 7.5, 30.0 °C: Km(5-Epiaristolochene) 1.918e-05 M, Km(NADPH) 6.1e-05 M, kcat(5-Epiaristolochene) 0.493 s^-1, kcat(NADPH) 0.493 s^-1, kcat/Km(5-Epiaristolochene) 2.57e+04 M^-1 s^-1
  values for mutant S368A, pH 7.5, 30.0 °C: Km(5-Epiaristolochene) 2.267e-05 M, kcat(5-Epiaristolochene) 0.154 s^-1, kcat/Km(5-Epiaristolochene) 6800 M^-1 s^-1
  values for mutant S368T, pH 7.5, 30.0 °C: Km(5-Epiaristolochene) 1.518e-05 M, kcat(5-Epiaristolochene) 0.037 s^-1, kcat/Km(5-Epiaristolochene) 2400 M^-1 s^-1
  values for mutant S368C, pH 7.5, 30.0 °C: Km(5-Epiaristolochene) 3.863e-05 M, kcat(5-Epiaristolochene) 0.278 s^-1, kcat/Km(5-Epiaristolochene) 7200 M^-1 s^-1
  values for mutant S368V, pH 7.5, 30.0 °C: Km(5-Epiaristolochene) 1.672e-05 M, kcat(5-Epiaristolochene) 0.553 s^-1, kcat/Km(5-Epiaristolochene) 3.31e+04 M^-1 s^-1
  values for mutant I486A, pH 7.5, 30.0 °C: Km(5-Epiaristolochene) 6.88e-05 M, kcat(5-Epiaristolochene) 0.293 s^-1, kcat/Km(5-Epiaristolochene) 4300 M^-1 s^-1